N,N,N',N'-tetrakis(2-pyridylmethyl)ethylenediamine
Drosophila melanogaster, Comparative Toxicogenomics Database, MeSH C044387

Interactions in context:
- BIB protein results in decreased susceptibility to N,N,N',N'-tetrakis(2-pyridylmethyl)ethylenediamine (PMID 25209718)
- VHAPPA1-2 protein results in decreased susceptibility to N,N,N',N'-tetrakis(2-pyridylmethyl)ethylenediamine (PMID 25209718)
